Activation, PARP1 leads to Increase, Mitochondrial dysfunction
Key event relationship 2719, AOP-Wiki
Upstream event: Activation, PARP1
Downstream event: Increase, Mitochondrial dysfunction

Part of:
- Toxicological mechanisms of hepatocyte apoptosis through the PARP1 dependent cell death pathway (AOP 423)